Drug: Anilopam hydrochloride (USAN)
KEGG drug D02943

Properties
* Formula: C20H26N2O. 2HCl
* Exact mass: 382.1579
* Mol weight: 383.35

Efficacy
* Analgesic

Cross-references
* CAS: 53716-45-3
* PubChem: 17397100
* LigandBox: D02943
* NIKKAJI: J244.894G
